Curated chemical-gene interactions, Comparative Toxicogenomics Database
Organism: Danio rerio

Effects on cell and tissue processes:
- the compound inhibits the reaction [Prednisone results in decreased bone mineralization], in Embryo, Nonmammalian, Spine (PMID 30217005)

Compound: sanggenone C (MeSH C477157)
